Hippo pathway and cross-talk with other signaling pathways in mammals
The history and regulatory mechanism of the Hippo pathway. Wantae Kim, et al. BMB Rep. 2018 Mar;51(3):106-118. PMC5882217, Fig. 3

Schematic model of the Hippo pathway and cross-talk with other signaling pathways in mammals. The Hippo pathway is a kinase cascade that consists of MST1/2-LATS1/2 and can be activated by diverse stimuli including cell density, polarity and mechanical cues to suppress YAP/TAZ transcriptional activity. Many modulators in the Hippo pathway have been added via multiple approaches (left panel). The crosstalk of the Hippo pathway with other signaling pathways such as Wnt/β-catenin, Notch and TGF-β to regulate YAP/TAZ activity (right panel).

Possible Homo sapiens genes, matched automatically to the figure's text: RHO, NF2, AMOT, APC, MST1, LATS1, LATS2, CTNNB1, OGT, NLK, JAG1, PTPN14, VGLL4, AREG
